mst1
Schizosaccharomyces pombe, Gene Ontology annotations (PomBase)

Regulator gene: SPAC637.12c, histone acetyltransferase, KAT5 family Mst1

Targets (1):
- pht1 (SPBC11B10.10c), histone H2A.Z-like protein Pht1: target of histone acetyltransferase activity, experiment, PMID 19915592
